Organism: Colwellia psychrerythraea (strain 34H / ATCC BAA-681) (Vibrio psychroerythus)

Sub-pathway: 5-aminolevulinate from L-glutamyl-tRNA(Glu)
Step 1 of 2: Glutamyl-tRNA reductase, gene hemA (CPS_3554), UniProt Q47Y92, EC 1.2.1.70
  (S)-4-amino-5-oxopentanoate + tRNA(Glu) + NADP(+) = L-glutamyl-tRNA(Glu) + NADPH + H(+) [RHEA:12344]
  Evidence for the pathway: by sequence model
Step 2 of 2: Glutamate-1-semialdehyde 2,1-aminomutase, gene hemL (CPS_4629), UniProt Q47V96, EC 5.4.3.8
  (S)-4-amino-5-oxopentanoate = 5-aminolevulinate [RHEA:14265]
  Cofactors: pyridoxal 5'-phosphate
  Location: Cytoplasm
  Evidence for the pathway: by sequence model

Sub-pathway: coproporphyrinogen-III from 5-aminolevulinate
Step 2 of 4: Porphobilinogen deaminase, gene hemC (CPS_0074), UniProt Q48AW8, EC 2.5.1.61
  4 porphobilinogen + H2O = hydroxymethylbilane + 4 NH4(+) [RHEA:13185]
  Cofactors: dipyrromethane
  Evidence for the pathway: by sequence model
Step 4 of 4: Uroporphyrinogen decarboxylase, gene hemE (CPS_0448), UniProt Q489Q8, EC 4.1.1.37
  uroporphyrinogen III + 4 H(+) = coproporphyrinogen III + 4 CO2 [RHEA:19865]
  Location: Cytoplasm
  Function: Catalyzes the decarboxylation of four acetate groups of uroporphyrinogen-III to yield coproporphyrinogen-III.
  Evidence for the pathway: by sequence model

Pathway: protoporphyrin-IX biosynthesis (porphyrin-containing compound metabolism) in Colwellia psychrerythraea (strain 34H / ATCC BAA-681) (Vibrio psychroerythus).
